MNXR123462: trans-delta2-cis,cis-delta13,31-C50:3-[acyl-carrier protein] reductase

Reaction: NADH (MNXM10) + a trans-delta2-cis,cis-delta13,31-C50:3-[acp] (MNXM13108) + H(+) (MNXM1) = a cis,cis-delta13,31-C50:2-[acp] (MNXM11023) + NAD(+) (MNXM8)
Mass and charge balanced.
Compounds:
- NADH (MNXM10; chebi:57945), C21H27N7O14P2, charge -2, SMILES NC(=O)C1=CN([C@@H]2O[C@H](COP(=O)([O-])OP(=O)([O-])OC[C@H]3O[C@@H](N4C=NC5=C4N=CN=C5N)[C@H](O)[C@@H]3O)[C@@H](O)[C@H]2O)C=CC1
- a trans-delta2-cis,cis-delta13,31-C50:3-[acp] (MNXM13108; metacycM:trans-D2-cis-cis-D13-31-C50-3-ACPs), C64H117N3O9PS*2, charge -1, SMILES [*]N[C@@H](COP(=O)([O-])OCC(C)(C)[C@@H](O)C(=O)NCCC(=O)NCCSC(=O)/C=C/CCCCCCCCC/C=C\CCCCCCCCCCCCCCCC/C=C\CCCCCCCCCCCCCCCCCC)C([*])=O
- H(+) (MNXM1; mnx:PROTON), H, charge 1, SMILES [H+]
- a cis,cis-delta13,31-C50:2-[acp] (MNXM11023; metacycM:cis-cis-D13-31-C50-2-ACPs), C64H119N3O9PS*2, charge -1, SMILES [*]N[C@@H](COP(=O)([O-])OCC(C)(C)[C@@H](O)C(=O)NCCC(=O)NCCSC(=O)CCCCCCCCCCC/C=C\CCCCCCCCCCCCCCCC/C=C\CCCCCCCCCCCCCCCCCC)C([*])=O
- NAD(+) (MNXM8; chebi:57540), C21H26N7O14P2, charge -1, SMILES NC(=O)C1=CC=C[N+]([C@@H]2O[C@H](COP(=O)([O-])OP(=O)([O-])OC[C@H]3O[C@@H](N4C=NC5=C4N=CN=C5N)[C@H](O)[C@@H]3O)[C@@H](O)[C@H]2O)=C1
EC numbers: 1.3.1.10 (enoyl-[acyl-carrier-protein] reductase (NADPH, Si-specific)); 1.3.1.118 (meromycolic acid enoyl-[acyl-carrier-protein] reductase); 1.3.1.al

The same reaction in each source database:
- MetaCyc RXN1G-1117 (trans-delta2-cis,cis-delta13,31-C50:3-[acyl-carrier protein] reductase): a cis,cis-delta13,31-C50:2-[acp] + NAD+ <= a trans-delta2-cis,cis-delta13,31-C50:3-[acp] + NADH + H+
- ModelSEED rxn26540 (trans-delta2-cis,cis-delta13,31-C50:3-[acyl-carrier protein] reductase (NADPH, B-specific); RXN1G-1117.c; trans-delta2-cis,cis-delta13,31-C50:3-[acyl-carrier protein] reductase): NADH + H+ + a trans-delta2-cis,cis-delta13,31-C50:3-[acp] = NAD + a cis,cis-delta13,31-C50:2-[acp]
- ModelSEED rxn38552 (trans-delta2-cis,cis-delta13,31-C50:3-[acyl-carrier protein] reductase (NADPH, B-specific); RXN1G-1117.d; trans-delta2-cis,cis-delta13,31-C50:3-[acyl-carrier protein] reductase): NADH + H+ + a trans-delta2-cis,cis-delta13,31-C50:3-[acp] = NAD + a cis,cis-delta13,31-C50:2-[acp]
